3,4-dimethylphenol
Homo sapiens, Comparative Toxicogenomics Database, MeSH C063628

3,4-dimethylphenol results in increased activity of protein:
- TRPA1, TRPV3 (PMID 29658714)

Effects on cell and tissue processes:
- 1,2-bis(2-aminophenoxy)ethane N,N,N',N'-tetraacetic acid acetoxymethyl ester inhibits the reaction [[3,4-dimethylphenol affects cellular calcium ion homeostasis] which results in increased abundance of Calcium], in Kidney Tubules, Proximal, Cell Line, Transformed (PMID 33906515)
- 1-(6-((3-methoxyestra-1,3,5(10)-trien-17-yl)amino)hexyl)-1H-pyrrole-2,5-dione inhibits the reaction [[3,4-dimethylphenol affects cellular calcium ion homeostasis] which results in increased abundance of Calcium], in Kidney Tubules, Proximal, Cell Line, Transformed (PMID 33906515)
- 2-aminoethoxydiphenyl borate inhibits the reaction [[3,4-dimethylphenol affects cellular calcium ion homeostasis] which results in increased abundance of Calcium], in Kidney Tubules, Proximal, Cell Line, Transformed (PMID 33906515)
- 3,4-dimethylphenol affects cellular calcium ion homeostasis, in Kidney Tubules, Proximal, Cell Line, Transformed (PMID 33906515)
- [3,4-dimethylphenol affects cellular calcium ion homeostasis] which results in increased abundance of Calcium, in Kidney Tubules, Proximal, Cell Line, Transformed (PMID 33906515)
- [3,4-dimethylphenol co-treated with 1-(6-((3-methoxyestra-1,3,5(10)-trien-17-yl)amino)hexyl)-1H-pyrrole-2,5-dione] inhibits the reaction [[Adenosine Triphosphate affects cellular calcium ion homeostasis] which results in increased abundance of Calcium], in Kidney Tubules, Proximal, Cell Line, Transformed (PMID 33906515)
- bisindolylmaleimide I inhibits the reaction [[3,4-dimethylphenol affects cellular calcium ion homeostasis] which results in increased abundance of Calcium], in Kidney Tubules, Proximal, Cell Line, Transformed (PMID 33906515)
- Tetradecanoylphorbol Acetate inhibits the reaction [[3,4-dimethylphenol affects cellular calcium ion homeostasis] which results in increased abundance of Calcium], in Kidney Tubules, Proximal, Cell Line, Transformed (PMID 33906515)
- 1,2-bis(2-aminophenoxy)ethane N,N,N',N'-tetraacetic acid acetoxymethyl ester inhibits the reaction [3,4-dimethylphenol results in decreased cellular metabolic process], in Kidney Tubules, Proximal, Cell Line, Transformed (PMID 33906515)
- 3,4-dimethylphenol results in decreased cellular metabolic process, in Kidney Tubules, Proximal, Cell Line, Transformed (PMID 33906515)
- 3,4-dimethylphenol results in increased positive regulation of cell death, in Bronchi, Epithelial Cells, Cell Line (PMID 29658714)
- TRPV3 protein promotes the reaction [3,4-dimethylphenol results in increased positive regulation of cell death], in Bronchi, Epithelial Cells, Cell Line (PMID 29658714)
